CPT1B: pathway-derived functional interactions
Reactome functional interaction network. Organism: Homo sapiens.

- CPT1B is acted on by [expression control] PPARD, PPARG.